Il11ra1
Organism: Mus musculus
Protein name: Interleukin-11 receptor subunit alpha-1

Receptors in cell-cell communication lists:
- Cd40 (Tumor necrosis factor receptor superfamily member 5): listed by LIANA mouse consensus